# [peptidyl]-glutamate (Prothrombin, F2, UniProt P00734)

Organism: Homo sapiens
Modifications: L-Glutamic acid on P00734
EC: 3.4.21.5

## Reactions it takes part in
Reduced Vitamin K (phylloquinone) + Oxygen + Carbon dioxide + [peptidyl]-glutamate => Vitamin K1 2,3-epoxide + Water + [Peptidyl]-4-carboxyglutamate; catalysed by Vitamin K-dependent gamma-carboxylase